Organism: Homo sapiens
Category: Metabolite Pathway / Metabolic

Compounds and other labels in the diagram
Amino acids; Protein

Pathway: 1D09C3 Drug Metabolism (SMP0127865)